Type: protein
Organism: Homo sapiens

Targets:
[this protein] down-regulates the activity of UBE2I by binding. PMID 18211895
[this protein] is a component of Polycomb repressive complex 1 (complex). PMID 31608994
[this protein] down-regulates the activity of HSF2 by sumoylation. PMID 18211895

Regulator: PCGF2
Identifier: P35227
Protein name: Polycomb group RING finger protein 2